Increased GSSG levels observed during late autumn
Subtropical hibernation in juvenile tegu lizards (Salvator merianae): insights from intestine redox dynamics. Daniel C. Moreira, et al. Sci Rep. 2018;8:9368. PMC6008456, F4

Schematic model illustrating hypothetical changes of the ‘oxidative tonus’ in the small intestine of juvenile tegu lizards, associated with seasonal changes in metabolic rate during their first annual cycle. (A) Circles depict the decrease of resting metabolic rates during the autumn and winter in neonate tegus, and the reactivation during arousal in spring (data from de Souza et al., 2004). Diamonds depict the ‘oxidative tonus’ of the intestinal tissue in the corresponding stages of the annual cycle, according to the current results. The tegus hatched during the summer, and early autumn samples were not available for this study. Late in the autumn, the highest GSSG levels indicate a redox imbalance and a more oxidized environment in intestinal tissue. During winter dormancy the concentration of LOOH decreased, indicating that proportional adjustments in the processes that produce and consume energy promote a lower steady state concentration of ROS. The reactivation of metabolism is gradual during arousal from dormancy, restoring the pre-hibernation redox balance in the intestinal tissue. (B) Hypothetical mechanism to explain the increased GSSG levels observed during late autumn in the tegu intestine. NADPH should be generated in large amounts through the pentose phosphate pathway (PPP) in the intestinal mucosa of actively growing tegus (in summer and early autumn). However, in late autumn metabolic rates slow down and NADPH supply should – hypothetically – decrease in the tissue. This may impair the enzymatic management of H2O2 (mainly by GPX and peroxiredoxins), leading to redox imbalance. LOOH, lipid hydroperoxides; GPX, glutathione peroxidase; GR, glutathione reductase; GSH, reduced glutathione; GSSG, disulfide glutathione; PRX, peroxiredoxin; Trx(ox), oxidized thioredoxin; Trx(red), reduced thioredoxin; TrxR, thioredoxin reductase.

Candidate Homo sapiens genes, from OCR of the figure and alias matching: GPX1, GPX6, PEA15, GPX8, GPX4, PRX, GPX7, GPX3, TRIM9, GPX5, GPX2, TXN
